Possible Homo sapiens genes, matched automatically to the figure's text: FAS, CXCR4, CCR5, CD4, NLRP3, TRADD, FADD

Caption: Alteration of host signaling pathways by HIV-1. (A) The binding of HIV-1 to its receptor and co-receptor triggers the activation of P2Y2 by releasing ATP from host cytosol through pannexin-1 (PNX-1). The activated P2Y2 promotes the ubiquitin-mediated degradation of NLRP3, facilitating the phosphorylation and activation of PYK-2, which subsequently enables the F-actin polymerization required for the fusion and entry of HIV-1 into the host cell (not shown). (B) Nef activates NFAT and NF-κB via PAK2, which triggers the expression of cytoskeletal remodeling genes. (C) Binding of the virus also activates the lipid-associated Lck protein by myristoylation at p56. Lck activates the PLC-γ that breaks PIP3 into IP3 and DAG. IP3 triggers the opening of calcium channels in the ER and increases the concentration of Ca2+ in the cytosol. Increased Ca2+ activates the NFAT signaling. The virally encoded Vpr can also trigger the NFAT signaling through Ca2+ efflux and interferes with cGSK3β kinase for NFAT export (not shown). On the other hand, DAG via PKC activates the MAPK pathway. The NFAT and MAPK then promote the transcription of genes required for cytokine production and T-cell proliferation and activation. (D) The gp120-CD4 and CXCR4/CCR5 interaction upregulates the apoptotic receptor and ligand, Fas/FasL expression, which in turn activates the caspase 8 and caspase 3 for apoptosis of the infected cell via FADD/TRADD. (E) Additionally, the released viral Tat and Nef in the cytoplasm can also upregulate the Fas expression in the plasma membrane and can directly act on the caspase 8, promoting apoptosis.
Paper: From Entry to Egress: Strategic Exploitation of the Cellular Processes by HIV-1. Pavitra Ramdas, et al. Front Microbiol. 2020;11:559792. PMC7746852, F2
Pathway figure: Alteration of host signaling pathways by HIV-1
